Kinase: EIF2AK2 (eukaryotic translation initiation factor 2 alpha kinase 2)
Species: Oryctolagus cuniculus
Database: PhosphoSitePlus kinase-substrate dataset
Notation: residue and position, then seven residues on each side, with modifiable residues in lower case

Substrates (1):
- EIF2S1 (eukaryotic translation initiation factor 2 subunit alpha): S51 RILLsELsR______ in S1 (in vitro, human kinase); S48 IEGRILLsELsR___ in S1 (in vitro, human kinase)
